Regulon: YybR/YdeP regulon
Species: Bacillus licheniformis DSM 13
Database: RegPrecise 3
Biological process: Multidrug resistance
Regulator family: HxlR
Regulator locus tag: BLi00812
Regulog: YybR/YdeP - Bacillales
Regulator type: Transcription factor
Regulation mode: activator
Size: 2 genes in 2 operons
Method: comparative genomics reconstruction; positions are relative to the first gene's start codon

Regulated operons:
- yfkO. Site: TAGTATAAAAAATGATACTA at -117 (score 6.3). Genes: yfkO (BLi00813): Oxygen-insensitive NAD(P)H nitroreductase (EC 1.-.-.-) / Dihydropteridine reductase (EC 1.5.1.34).
- yybR. Site: TAGTATCATTTTTTATACTA at -33 (score 6.3). Genes: yybR (BLi00812): Transcriptional regulator, HxlR family.
